Ortholog: DDB1- and CUL4-associated factor 16
KEGG ortholog K23626
Symbol: DCAF16

## Genes in model organisms
Homo sapiens (human): DCAF16
Rattus norvegicus (rat): Dcaf16
